BCL10: pathway-derived functional interactions
Reactome functional interaction network. Organism: Homo sapiens.

- BCL10 acts on [activation, catalysis, same complex, shared input] CHUK, IKBKB, IKBKG.
- BCL10 acts on [catalysis, shared input] UBE2V1.
- BCL10 acts on and is acted on by [catalysis, same complex, shared input] RPS27A, UBA52, UBB, UBC, UBE2D1, UBE2D2, UBE2D3, UBE2E1, UBE2N.
- BCL10 acts on and is inhibited (-) by [activation, inhibition] GAB2.
- BCL10 is acted on by [catalysis, same complex, shared input] MAP3K7, TAB2.
- BCL10 is acted on by [catalysis] RIPK2.
- BCL10 is acted on by [expression control] FOS, GATA2, SRF.
- BCL10 is functionally linked, without direction, to [same complex, same reaction, shared input] TRAF6.
- BCL10 is functionally linked, without direction, to [same complex, shared input] CARD11, MALT1, PDPK1, PRKCQ, RNF181.
- BCL10 is functionally linked, without direction, to [same reaction] AKT1.